Organism: Homo sapiens
Source: CORUM
Cell line: HEK-293 cells
Purification: bioluminescence resonance energy transfer
Reference: PMID 19413572

Subunits (2):
- HRH3 (histamine receptor H3): Histamine H3 receptor
- DRD1 (dopamine receptor D1): D(1A) dopamine receptor

Complex: DRD1-HRH3 complex
Activation of histamine H3 receptors did not lead to signalling towards the MAPK pathway unless dopamine D1 receptors were co-expressed. Also, dopamine D1 receptors, usually coupled to G(s) proteins and leading to increases in cAMP, did not couple to G(s) but to G(i) in co-transfected cells. Furthermore, signalling via each receptor was blocked not only by a selective antagonist but also by an antagonist of the partner receptor. D1-H3 receptor heteromers constitute unique devices that can direct dopaminergic and histaminergic signalling towards the MAPK pathway in a G(s)-independent and G(i)-dependent manner. An antagonist of one of the receptor units in the D1-H3 receptor heteromer can induce conformational changes in the other receptor unit and block specific signals originating in the heteromer (PMID: 19413572).
Functions: G protein-coupled receptor signaling pathway; regulation of MAPK cascade; cellular response to histamine; response to dopamine
